Relations of Homo sapiens 1D-myo-inositol 1,2,3,4,5-pentakisphosphate(10-) in HumanCyc, through Pathway Commons
Pathway Commons derived these pairs by rule from the database's reactions. Any PMIDs belong to those reactions, and may not test the pair.

1D-myo-inositol 1,2,3,4,5-pentakisphosphate(10-) is produced from myo-inositol hexakisphosphate(12-).